# RAD51L3-XRCC2 complex

Organism: Homo sapiens
Source: CORUM
Cell line: HeLa cells
Purification: pull down
Reference: PMID 10871607

Subunits (2):
- RAD51D (RAD51 paralog D): DNA repair protein RAD51 homolog 4
- XRCC2 (X-ray repair cross complementing 2): DNA repair protein XRCC2

Functions: DNA binding; ATP binding; nucleus; DNA repair; DNA recombination; DNA damage response
